Caption: Urea as a core element of the catabolism of guanidine and guanidine‐containing metabolites. (A) Creatinine degradation, showing how guanidine metabolites converge on urea. The direct pathway (green) converts creatine into sarcosine and urea. A second pathway (orange) requires ATP‐dependent hydrolysis of N‐methylhydantoin into N‐carbamoylsarcosine before breakdown to sarcosine, ammonium, and carbonic acid. A third pathway (light blue) forms acetate and methylguanidine, later hydrolyzed to methylamine and urea. Urea degradation occurs either via a nickel‐dependent urease or an ATP‐consuming route that produces allophanate before yielding ammonium and bicarbonate. (B) Guanidine degradation pathways. A direct route employs a nickel‐dependent enzyme (related to arginase or agmatinase, see text) to produce urea, degraded as in panel A. A parallel route forms carboxyguanidine, which is unstable and rapidly hydrolyzed back to guanidine. This requires a deiminase producing allophanate, subsequently broken down to ammonium and bicarbonate (dark blue). These steps must be efficient to avoid a futile energy‐dissipating cycle
Paper: Metabolic Origin, Role and Fate of the Denaturant Guanidine. Antoine Danchin, et al. Microb Biotechnol. 2025 Nov;18(11). PMC12623156, F3
Pathway figure: Urea as a core element of the catabolism of guanidine and guanidine‐containing metabolites
